Biliverdin
KEGG compound C00500
Also called: Biliverdin IX alpha

[Properties]
  Formula: C33H34N4O6
  Exact mass: 582.2478
  Mol weight: 582.64

[Reactions]
  Heme + 3 [Reduced NADPH---hemoprotein reductase] + 3 Oxygen <=> Biliverdin + CO + Fe2+ + 3 [Oxidized NADPH---hemoprotein reductase] + 3 H2O (R00311, EC 1.14.14.18)
  Bilirubin + NAD+ <=> Biliverdin + NADH + H+ (R02391, EC 1.3.1.24)
  Bilirubin + NADP+ <=> Biliverdin + NADPH + H+ (R02393, EC 1.3.1.24)
  2 Bilirubin + Oxygen <=> 2 Biliverdin + 2 H2O (R02394, EC 1.3.3.5)
  (3Z)-Phytochromobilin + 2 Oxidized ferredoxin <=> Biliverdin + 2 Reduced ferredoxin (R03678, EC 1.3.7.4)
  Biliverdin + 4 Reduced ferredoxin <=> (3Z)-Phycocyanobilin + 4 Oxidized ferredoxin (R05817, EC 1.3.7.5)
  Biliverdin + Reduced ferredoxin <=> 15,16-Dihydrobiliverdin + Oxidized ferredoxin (R05818, EC 1.3.7.2)
  (3Z)-Phycoerythrobilin + 2 Oxidized ferredoxin <=> Biliverdin + 2 Reduced ferredoxin (R09491, EC 1.3.7.6)
  Heme + 6 Reduced ferredoxin + 3 Oxygen + 6 H+ <=> Biliverdin + Fe2+ + CO + 6 Oxidized ferredoxin + 3 H2O (R11579, EC 1.14.15.20)
  Bilirubin + Oxidised coenzyme F420-(gamma-Glu)n <=> Biliverdin + Reduced coenzyme F420-(gamma-Glu)n (R12481, EC 1.3.98.-)

[Pathways]
  Porphyrin metabolism (map00860)
  Metabolic pathways (map01100)
  Biosynthesis of secondary metabolites (map01110)

[Cross-references]
  CAS: 114-25-0
  PubChem: 3783
  PDB-CCD: IE5[PDBj]
  NIKKAJI: J10.100A
